MleR regulon
Streptococcus mutans UA159, RegPrecise 3

Biological process: Malate utilization
Effector: L-malate
Regulator family: LysR
Regulator locus tag: SMU.135
Regulog: MleR - Streptococcaceae
Regulator type: Transcription factor
Regulation mode: activator
Size: 1 genes in 1 operons
Method: comparative genomics reconstruction; positions are relative to the first gene's start codon

Regulated operons:
Operon mleR
  Site: ATAAAAAATACTTAT at -82 (score 5)
  mleR (SMU.135): Malate utilization transcrtional regulator MleR, LysR family
